# Profound Mental Retardation
Organism: Homo sapiens
Source: DisGeNet, disease

Members (136):
- ACBD6, ADK, ADRA2B, AHI1, ALDH5A1, AP4E1, AP4M1, APC, ARL14EP, ASCC3, ASCL1, BBS7, BDNF, C12orf57, CA8, CACNA1G, CALCA, CAPN10, CASP2, CCBE1, CCNA2, CHL1, CIC, CNDP1, CNKSR1, COL18A1, COQ5, DCC, DEAF1, DISC1, DNMT3A, DOCK8, DYNC1H1, EEF1B2, ELP2, ENTPD1, ERLIN2, FASN, FGFR2, FMR1, FOLR1, FOXG1, FRY, GAMT, GNAS, GON4L, GRIN2B, H3-4, H4C4, HDAC4
- HEXA, HYCC1, INPP4A, INPP5E, KANSL1, KCNA2, KDM5A, KDM5C, KDM6B, KIF7, KIFBP, L2HGDH, LAMA1, LARP7, LETM1, LINS1, MAN1B1, MCC, MECP2, MED13L, MEF2C, METTL23, MFSD2A, NAA15, NAGLU, NDST1, NF1, NRXN1, NSD1, NTF4, PARP1, PAX6, PDHX, PECR, PEX6, PHIP, PMM2, POLR3B, PRKCG, PRKRA, PRRT2, PTCHD1, PTEN, RAB39B, RABL6, RAI1, RALGDS, RGS7, SC5D, SCAPER
- SCN1A, SCN8A, SETBP1, SHANK2, SHANK3, SIN3A, SLC2A1, SLC31A1, SLC4A10, SNX14, SRD5A3, SRGAP3, STAG1, STRA6, SURF1, SYNGAP1, TAF2, TH, TMCO1, TMEM135, TRMT1, TSEN2, TSEN34, TSEN54, TTI2, UBR7, UROC1, VIP, VRK1, WDR45B, WDR62, YY1, ZBTB40, ZCCHC8, ZMYM2, ZNF526